MNXR171346: reaction in the MetaNetX namespace

Reaction: H(+) + D-xylotrionate = D-xylotriono-1,5-lactone + H2O
Mass and charge balanced.
Compounds:
- H(+) (MNXM1; mnx:PROTON), H, charge 1, SMILES [H+]
- D-xylotrionate (MNXM747004; chebi:143167), C15H25O14, charge -1, SMILES O=C([O-])[C@H](O)[C@@H](O)[C@@H](CO)O[C@@H]1OC[C@@H](O[C@@H]2OC[C@@H](O)[C@H](O)[C@H]2O)[C@H](O)[C@H]1O
- D-xylotriono-1,5-lactone (MNXM747001; chebi:143164), C15H24O13, charge 0, SMILES O=C1OC[C@@H](O[C@@H]2OC[C@@H](O[C@@H]3OC[C@@H](O)[C@H](O)[C@H]3O)[C@H](O)[C@H]2O)[C@H](O)[C@H]1O
- H2O (WATER; mnx:WATER), H2O, charge 0, SMILES [H]O[H]

The same reaction in each source database:
- Rhea 59648: D-xylotriono-1,5-lactone + H2O = D-xylotrionate + H(+)
